MNXR107767: 3'-phosphoadenylylsulfate:cortisol 21-sulfotransferase

Reaction: adenosine 3',5'-bisphosphate (MNXM1103458) + H(+) (MNXM1) + cortisol 21-sulfate (MNXM4532) = 3'-phosphoadenylyl sulfate (MNXM1104555) + cortisol (MNXM730404)
Mass and charge balanced.
Compounds:
- adenosine 3',5'-bisphosphate (MNXM1103458; chebi:58343), C10H11N5O10P2, charge -4, SMILES NC1=NC=NC2=C1N=CN2[C@@H]1O[C@H](COP(=O)([O-])[O-])[C@@H](OP(=O)([O-])[O-])[C@H]1O
- H(+) (MNXM1; mnx:PROTON), H, charge 1, SMILES [H+]
- cortisol 21-sulfate (MNXM4532; chebi:57782), C21H29O8S, charge -1, SMILES C[C@]12CCC(=O)C=C1CC[C@@H]1[C@@H]2[C@@H](O)C[C@@]2(C)[C@H]1CC[C@]2(O)C(=O)COS(=O)(=O)[O-]
- 3'-phosphoadenylyl sulfate (MNXM1104555; chebi:58339), C10H11N5O13P2S, charge -4, SMILES NC1=NC=NC2=C1N=CN2[C@@H]1O[C@H](COP(=O)([O-])OS(=O)(=O)[O-])[C@@H](OP(=O)([O-])[O-])[C@H]1O
- cortisol (MNXM730404; chebi:17650), C21H30O5, charge 0, SMILES C[C@]12CCC(=O)C=C1CC[C@@H]1[C@@H]2[C@@H](O)C[C@@]2(C)[C@H]1CC[C@]2(O)C(=O)CO
EC numbers: 2.8.2.18 (cortisol sulfotransferase)

The same reaction in each source database:
- KEGG R02839 (3'-phosphoadenylylsulfate:cortisol 21-sulfotransferase): 3'-Phosphoadenylyl sulfate + Cortisol <=> Adenosine 3',5'-bisphosphate + Cortisol 21-sulfate
- MetaCyc CORTISOL-SULFOTRANSFERASE-RXN: 3'-phosphoadenylyl-sulfate + cortisol => adenosine 3',5'-bisphosphate + cortisol 21-sulfate + H+
- Rhea 11884: cortisol + 3'-phosphoadenylyl sulfate = cortisol 21-sulfate + adenosine 3',5'-bisphosphate + H(+)
- ModelSEED rxn02037 (3'-Phosphoadenylylsulfate:cortisol 21-sulfotransferase; 3'-phosphoadenylyl-sulfate:cortisol 21-sulfotransferase; R02839; cortisol sulfotransferase; glucocorticoid sulfotransferase; glucocorticosteroid sulfotransferase): 3-phosphoadenylylsulfate + Cortisol = Adenosine 3-5-bisphosphate + H+ + Cortisol 21-sulfate
